Candidate Homo sapiens genes, from OCR of the figure and alias matching: KRT15, PML, MIR422A, CHEK2, S100A2, TRIM22, TP53, NFIC, MCM6, PERP, UBAP2L, PIK3C2A, GBP1, RFC1, MOV10, SMARCB1, DDB2, ISG15, HERC5, STAT2, RSAD2, EIF2AK2, UNG

Caption: (A) Plot of global miRNA and anti-HIV-1 restriction factor responses to IFN-α/RBV treatment. Numbers in blue and red represent tallies of microRNAs and restriction factor mRNAs in each quadrant, respectively. P-values were obtained using Fisher’s exact tests. (B) Integrative bioinformatic analyses of our miRNA data, restriction factor, MLH1 and TP53 mRNA profiles within the context of gene regulatory networks. Ingenuity Pathway Analysis (IPA) software was implemented to create the network map.
Paper: Role of MicroRNA Modulation in the Interferon-α/Ribavirin Suppression of HIV-1 In Vivo . Mohamed Abdel-Mohsen, et al. PLoS One. 2014;9(10):e109220. PMC4183579, F3
Pathway figure: Role of MicroRNA Modulation in the InterferonA/Ribavirin Suppression of HIV-1 In Vivo
